2,3,5-trimethyl-6-(12-hydroxy-5,10-dodecadiynyl)-1,4-benzoquinone
Mus musculus, Comparative Toxicogenomics Database, MeSH C036837

2,3,5-trimethyl-6-(12-hydroxy-5,10-dodecadiynyl)-1,4-benzoquinone results in decreased activity of protein:
- Alox12 (PMID 23238474)
- Alox5 (PMID 25432964)

2,3,5-trimethyl-6-(12-hydroxy-5,10-dodecadiynyl)-1,4-benzoquinone results in decreased expression of mRNA:
- Il6 (PMID 17766677)

Interactions in context:
- 2,3,5-trimethyl-6-(12-hydroxy-5,10-dodecadiynyl)-1,4-benzoquinone inhibits the reaction [PTGS1 gene mutant form promotes the reaction [Carbon Tetrachloride results in increased cleavage of CASP3 protein]] (PMID 25432964)
- 2,3,5-trimethyl-6-(12-hydroxy-5,10-dodecadiynyl)-1,4-benzoquinone inhibits the reaction [PTGS1 gene mutant form promotes the reaction [Carbon Tetrachloride results in increased cleavage of CASP8 protein]] (PMID 25432964)
- [2,3,5-trimethyl-6-(12-hydroxy-5,10-dodecadiynyl)-1,4-benzoquinone co-treated with 4-(5-(4-chlorophenyl)-3-(trifluoromethyl)-1H-pyrazol-1-yl)benzenesulfonamide] results in decreased expression of IL6 mRNA (PMID 17766677)
- 2,3,5-trimethyl-6-(12-hydroxy-5,10-dodecadiynyl)-1,4-benzoquinone inhibits the reaction [Tetradecanoylphorbol Acetate results in increased activity of MPO protein] (PMID 7812673)
- 2,3,5-trimethyl-6-(12-hydroxy-5,10-dodecadiynyl)-1,4-benzoquinone inhibits the reaction [PTGS1 gene mutant form inhibits the reaction [Carbon Tetrachloride results in increased expression of OSMR mRNA]] (PMID 25432964)
- 2,3,5-trimethyl-6-(12-hydroxy-5,10-dodecadiynyl)-1,4-benzoquinone inhibits the reaction [PTGS1 gene mutant form inhibits the reaction [Carbon Tetrachloride results in increased phosphorylation of STAT3 protein]] (PMID 25432964)
- 2,3,5-trimethyl-6-(12-hydroxy-5,10-dodecadiynyl)-1,4-benzoquinone inhibits the reaction [PTGS1 gene mutant form promotes the reaction [Carbon Tetrachloride results in increased expression of TNF protein]] (PMID 25432964)
- 2,3,5-trimethyl-6-(12-hydroxy-5,10-dodecadiynyl)-1,4-benzoquinone inhibits the reaction [endotoxin, Escherichia coli results in increased secretion of TNF protein] (PMID 15060681)
- 2,3,5-trimethyl-6-(12-hydroxy-5,10-dodecadiynyl)-1,4-benzoquinone inhibits the reaction [lipopolysaccharide, Escherichia coli O111 B4 results in increased secretion of TNF protein] (PMID 15060681)
- 2,3,5-trimethyl-6-(12-hydroxy-5,10-dodecadiynyl)-1,4-benzoquinone promotes the reaction [endotoxin, Escherichia coli results in increased expression of TNF mRNA] (PMID 15060681)
- 2,3,5-trimethyl-6-(12-hydroxy-5,10-dodecadiynyl)-1,4-benzoquinone promotes the reaction [lipopolysaccharide, Escherichia coli O111 B4 results in increased expression of TNF mRNA] (PMID 15060681)
- 2,3,5-trimethyl-6-(12-hydroxy-5,10-dodecadiynyl)-1,4-benzoquinone results in increased stability of and affects the expression of TNF mRNA (PMID 15060681)

Effects on cell and tissue processes:
- 2,3,5-trimethyl-6-(12-hydroxy-5,10-dodecadiynyl)-1,4-benzoquinone inhibits the reaction [Adenosine Triphosphate results in increased apoptotic process], in Peritoneal Cavity, Macrophages, Cells, Cultured (PMID 18984060)
